(3-amino-4-hydroxyphenyl)arsonate (cpd46551) in ModelSEED biochemistry

formula C6H7AsNO4, charge -1, mass 232.047; SMILES Nc1cc([As](=O)([O-])O)ccc1O; InChIKey UAKCHCFOPKOOLI-UHFFFAOYSA-M

Synonyms: HAPA(V)

MetaCyc CPD-24374

Formed in:
- 3 NADPH + 4 H+ + roxarsone (V) => 2 H2O + 3 NADP + (3-amino-4-hydroxyphenyl)arsonate (rxn58637)
Consumed in:
- (3-amino-4-hydroxyphenyl)arsonate <=> (3-amino-4-hydroxyphenyl)arsonous acid (rxn59461)